Toremifene
Bos taurus, Comparative Toxicogenomics Database, MeSH D017312

Toremifene metabolite binds to protein:
- ALB (PMID 7697811)
